ERCC8: innate immunity interactions
Curated in InnateDB. Organism: Homo sapiens.

CUL4A physically associates with ERCC8 (physical association). anti tag coimmunoprecipitation, epithelial cell, embryonic kidney cell line, PMID 21145461